Copper-transporting ATPase (CCC2, YDR270W, UniProt P38995); also called Cu(2+)-ATPase

Organism: Saccharomyces cerevisiae S288C
EC: 7.2.2.8
Location: Golgi apparatus, trans-Golgi network membrane; Multi-pass membrane protein
General function: Involved in nucleotide binding
Specific function: Probably involved in copper transport and in the regulation of cellular copper level. Retrieves copper from the metallochaperone ATX1 and incorporates it into trans-Golgi vesicles

Metabolites
Adenosine triphosphate; Copper(2+); phosphate; ADP

Gene Ontology
Component: cell part; membrane; membrane part; intrinsic to membrane; integral to membrane
Function: adenyl nucleotide binding; hydrolase activity, acting on acid anhydrides; adenyl ribonucleotide binding; hydrolase activity, acting on acid anhydrides, catalyzing transmembrane movement of substances; ATP binding; ion binding; cation binding; metal ion binding; transporter activity; metal ion transmembrane transporter activity; transmembrane transporter activity; cation transmembrane transporter activity; inorganic cation transmembrane transporter activity; di-, tri-valent inorganic cation transmembrane transporter activity; hydrolase activity; copper ion transmembrane transporter activity; copper-transporting ATPase activity; substrate-specific transmembrane transporter activity; copper-exporting ATPase activity; ion transmembrane transporter activity; binding; nucleoside binding; ATPase activity, coupled to transmembrane movement of ions; catalytic activity; purine nucleoside binding; ATPase activity, coupled to transmembrane movement of ions, phosphorylative mechanism
Process: cation transport; purine nucleoside triphosphate biosynthetic process; purine ribonucleoside triphosphate biosynthetic process; nitrogen compound metabolic process; ATP biosynthetic process; cellular nitrogen compound metabolic process; nucleobase, nucleoside, nucleotide and nucleic acid metabolic process; nucleobase, nucleoside and nucleotide metabolic process; establishment of localization; nucleoside phosphate metabolic process; transport; nucleotide metabolic process; purine nucleotide metabolic process; purine nucleotide biosynthetic process; metal ion transport; ion transport; metabolic process

References
PMID 7785328, PMID 9169867, PMID 11500502, PMID 11083871